# UDP-N-acetyl-D-glucosamine/UDP-N-acetyl-D-galactosamine dehydrogenase
KEGG ortholog K02474
Symbol: wbpO
EC: 1.1.1.136, 1.1.1.-

Reactions catalysed
* UDP-N-acetyl-alpha-D-glucosamine + 2 NAD+ + H2O <=> UDP-N-acetyl-2-amino-2-deoxy-D-glucuronate + 2 NADH + 2 H+ (R00421)
* UDP-N-acetyl-D-galactosamine + 2 NAD+ + H2O <=> UDP-N-acetyl-D-galactosaminuronic acid + 2 NADH + 2 H+ (R06894)

Pathways
* O-Antigen nucleotide sugar biosynthesis (map00541)
* Metabolic pathways (map01100)
* Biosynthesis of nucleotide sugars (map01250)

Modules
* UDP-ManNAc3NAcA biosynthesis, UDP-GlcNAc => UDP-ManNAc3NAcA (M01035)
* UDP-GalNAcA biosynthesis, UDP-GlcNAc => UDP-GalNAcA (M01036)

Functional classification
* Enzymes > 1. Oxidoreductases > 1.1  Acting on the CH-OH group of donors > 1.1.1  With NAD+ or NADP+ as acceptor > 1.1.1.136  UDP-N-acetylglucosamine 6-dehydrogenase

Cross-references
* COG: COG0677
* GO: 0047004

References
* Zhao X et al. WbpO, a UDP-N-acetyl-D-galactosamine dehydrogenase from Pseudomonas aeruginosa serotype O6. J Biol Chem 275:33252-9 (2000) doi:10.1074/jbc.M004191200
* Miller WL et al. Flagellin glycosylation in Pseudomonas aeruginosa PAK requires the O-antigen biosynthesis enzyme WbpO. J Biol Chem 283:3507-18 (2008) doi:10.1074/jbc.M708894200
